Organism: Escherichia coli (strain K12)

Member: Succinate-semialdehyde dehydrogenase [NADP(+)] GabD, gene gabD (b2661), UniProt P25526, EC 1.2.1.79, 1.2.1.-
  succinate semialdehyde + NADP(+) + H2O => succinate + NADPH + 2 H(+) [RHEA:13213] PMID:20174634
  5-oxopentanoate + NADP(+) + H2O => glutarate + NADPH + 2 H(+) [RHEA:57832] PMID:30498244
  Function: Catalyzes the NADP(+)-dependent oxidation of succinate semialdehyde to succinate (PubMed:20174634). Thereby functions in a GABA degradation pathway that allows some E.coli strains to utilize GABA as a nitrogen source for growth (PubMed:7011797). Also catalyzes the conversion of glutarate semialdehyde to glutarate, as part of a L-lysine degradation pathway that proceeds via cadaverine, glutarate and L-2-hydroxyglutarate (PubMed:30498244).
  Evidence for the pathway: curator inference (PMID:30498244)
Member: 4-aminobutyrate aminotransferase GabT, gene gabT (b2662), UniProt P22256, EC 2.6.1.19, 2.6.1.48
  4-aminobutanoate + 2-oxoglutarate => succinate semialdehyde + L-glutamate [RHEA:23352] PMID:15723541, PMID:30498244, PMID:12446648
  5-aminopentanoate + 2-oxoglutarate => 5-oxopentanoate + L-glutamate [RHEA:10212] PMID:30498244
  Cofactors: pyridoxal 5'-phosphate
  Function: Pyridoxal phosphate-dependent enzyme that catalyzes transamination between primary amines and alpha-keto acids. Catalyzes the transfer of the amino group from gamma-aminobutyrate (GABA) to alpha-ketoglutarate (KG) to yield succinic semialdehyde (SSA) and glutamate (PubMed:15723541, PubMed:30498244). Thereby functions in a GABA degradation pathway that allows some E.coli strains to utilize GABA as a nitrogen source for growth (PubMed:12446648). Also catalyzes the conversion of 5-aminovalerate to glutarate semialdehyde, as part of a L-lysine degradation pathway that proceeds via cadaverine, glutarate and L-2-hydroxyglutarate (PubMed:30498244).
  Evidence for the pathway: curator inference (PMID:30498244)
Member: Glutarate 2-hydroxylase, gene glaH (b2659), UniProt P76621, EC 1.14.11.64
  glutarate + 2-oxoglutarate + O2 => (S)-2-hydroxyglutarate + succinate + CO2 [RHEA:13821] PMID:30498244
  Cofactors: Fe(2+)
  Function: Acts as an alpha-ketoglutarate-dependent dioxygenase catalyzing hydroxylation of glutarate (GA) to L-2-hydroxyglutarate (L2HG) in the stationary phase of E.coli. Functions in a L-lysine degradation pathway that proceeds via cadaverine, glutarate and L-2-hydroxyglutarate. Other dicarboxylic acids (oxalate, malonate, succinate, adipate, and pimelate) are not substrates for this enzyme.
  Evidence for the pathway: experimental (PMID:30498244)
Member: L-2-hydroxyglutarate dehydrogenase, gene lhgD (b2660), UniProt P37339, EC 1.1.5.13
  (S)-2-hydroxyglutarate + a quinone => a quinol + 2-oxoglutarate [RHEA:58664] PMID:30498244
  Cofactors: FAD
  Location: Cell inner membrane
  Evidence for the pathway: curator inference (PMID:30498244)
Member: Putrescine aminotransferase, gene patA (b3073), UniProt P42588, EC 2.6.1.82, 2.6.1.29
  an alkane-alpha,omega-diamine + 2-oxoglutarate => an omega-aminoaldehyde + L-glutamate [RHEA:18217] PMID:12617754, PMID:30498244, PMID:3510672, PMID:28522202
  putrescine + 2-oxoglutarate => 1-pyrroline + L-glutamate + H2O [RHEA:12268] PMID:12617754, PMID:3510672
  cadaverine + 2-oxoglutarate => 5-aminopentanal + L-glutamate [RHEA:61624] PMID:12617754, PMID:30498244, PMID:28522202
  Cofactors: pyridoxal 5'-phosphate
  Evidence for the pathway: curator inference (PMID:30498244)
Member: Gamma-aminobutyraldehyde dehydrogenase, gene patD (b1444), UniProt P77674, EC 1.2.1.19, 1.2.1.-
  4-aminobutanal + NAD(+) + H2O => 4-aminobutanoate + NADH + 2 H(+) [RHEA:19105] PMID:16023116, PMID:3510672
  5-aminopentanal + NAD(+) + H2O => 5-aminopentanoate + NADH + 2 H(+) [RHEA:61632] PMID:30498244, PMID:28522202
  Evidence for the pathway: curator inference (PMID:30498244)

Pathway: Amino-acid degradation in Escherichia coli (strain K12).
